Pathway figure: Overview of the potential Ngb neuroprotective mechanisms in neurons
Paper: Neuroglobin Expression Models as a Tool to Study Its Function. Evi Luyckx, et al. Oxid Med Cell Longev. 2019;2019:5728129. PMC6607734, F1
Candidate Homo sapiens genes, from OCR of the figure and alias matching: ACTG1, ACTA2, ACTG2, ACTA1, NGB, ACTB, ACTC1, RAC1

Caption: Overview of the potential Ngb neuroprotective mechanisms in neurons. The schematic presentation is a magnification of the boxed area in a neuron. Ngb is detected to detoxify harmful excesses of NO and to scavenge ROS and RNS amongst others by its association witch Cyt c1. Mitochondrial translocation suggested by the latter is exerted by HTT. Ngb has a guanosine nucleotide dissociation inhibitor (GDI) activity and can prevent Gα from binding to the Gβγ complex, which promotes neuronal survival. Ngb also may inhibit the dissociation of RAC-1 from its endogenous GDI, preventing actin polymerisation and microdomain aggregation. Furthermore, Ngb might inhibit opening of mPTP pores of mitochondria and subsequent Cyt c (Fe3+) release. Ngb also converts apoptotic Cyt c (Fe3+) to Cyt c (Fe2+). Furthermore, Ngb might modulate the AKT/IP3 signalling pathway and associate with Na+/K+ ATPase in order to promote neuroprotection. Lastly, while Ngb is able to bind oxygen, its oxygen affinity value only attains 7.5 Torr. Given this value to be lower than the O2 tension within neurons, it is unlikely that Ngb exerts a respiratory function under basal conditions. Potentially harmful species are indicated in dark pink and converted nonharmful species in light pink. Ngb: neuroglobin; ROS: reactive oxygen species; RNS: reactive nitrogen species; ETC: electron transport chain; GDI: guanosine nucleotide dissociation inhibitor; Cyt c: cytochrome c; mPTP: mitochondrial permeability transition pore; GDP: guanosine diphosphate; RAC-1: ras-related C3 botulinum toxin substrate 1; Cyt c1: cytochrome c1; HTT: huntingtin; VDAC: voltage-dependent anion channel 1; IP3: inositol triphosphate; PIP3: phosphatidylinositol (3,4,5)-trisphosphate.
